Alcohols
Mus musculus, Comparative Toxicogenomics Database, MeSH D000438

Alcohols results in increased expression of mRNA:
- Fos, Jun, Nfkbia, Rela (PMID 18814483)
- Hand1, Hand2 (PMID 24857828)
- Oprm1 (PMID 29391279)

Alcohols results in increased expression of protein:
- Cyp2e1, Dgat1, Fasn, Rela, Srebf1, Tnf (PMID 28803762)

Alcohols results in decreased expression of mRNA:
- Bdnf, Crhr1 (PMID 29391279)
- Gclc (PMID 18814483)

Alcohols results in decreased expression of protein:
- Gsr, Ppara (PMID 28803762)

Alcohols results in decreased activity of protein:
- Cat (PMID 25034941)

Alcohols results in decreased expression of:
- Cpap (PMID 29778912)

Alcohols results in increased activity of protein:
- Slc6a3 (PMID 11165777)

Interactions in context:
- [Acrylamide co-treated with Alcohols] results in decreased activity of CAT protein (PMID 25034941)
- COMT affects the susceptibility to Alcohols (PMID 18684228)
- Apigenin inhibits the reaction [Alcohols results in increased expression of CYP2E1 protein] (PMID 28803762)
- Glutathione inhibits the reaction [Alcohols results in increased expression of CYP2E1 protein] (PMID 28803762)
- Apigenin inhibits the reaction [Alcohols results in increased expression of DGAT1 protein] (PMID 28803762)
- Glutathione inhibits the reaction [Alcohols results in increased expression of DGAT1 protein] (PMID 28803762)
- EFCAB7 protein affects the susceptibility to Alcohols (PMID 39366525)
- Apigenin inhibits the reaction [Alcohols results in increased expression of FASN protein] (PMID 28803762)
- Glutathione inhibits the reaction [Alcohols results in increased expression of FASN protein] (PMID 28803762)
- Vitamin E promotes the reaction [Alcohols results in increased expression of FOS mRNA] (PMID 18814483)
- Vitamin E inhibits the reaction [Alcohols results in increased expression of GCLC mRNA] (PMID 18814483)
- Apigenin inhibits the reaction [Alcohols results in decreased expression of GSR protein] (PMID 28803762)
- Glutathione inhibits the reaction [Alcohols results in decreased expression of GSR protein] (PMID 28803762)
- Alcohols promotes the reaction [Vorinostat results in increased expression of HAND1 mRNA] (PMID 24857828)
- Curcumin inhibits the reaction [Alcohols results in increased expression of HAND1 mRNA] (PMID 24857828)
- Vorinostat promotes the reaction [Alcohols results in increased expression of HAND1 mRNA] (PMID 24857828)
- Alcohols promotes the reaction [Vorinostat results in increased expression of HAND2 mRNA] (PMID 24857828)
- Curcumin inhibits the reaction [Alcohols results in increased expression of HAND2 mRNA] (PMID 24857828)
- Vorinostat promotes the reaction [Alcohols results in increased expression of HAND2 mRNA] (PMID 24857828)
- [Alcohols co-treated with alpha-galactosylceramide] results in increased expression of IFNG protein (PMID 25499027)
- Vitamin E promotes the reaction [Alcohols results in increased expression of JUN mRNA] (PMID 18814483)
- Vitamin E inhibits the reaction [Alcohols results in increased expression of NFKBIA mRNA] (PMID 18814483)
- Apigenin inhibits the reaction [Alcohols results in decreased expression of PPARA protein] (PMID 28803762)
- Glutathione inhibits the reaction [Alcohols results in decreased expression of PPARA protein] (PMID 28803762)
- Apigenin inhibits the reaction [Alcohols results in increased expression of RELA protein] (PMID 28803762)
- Glutathione inhibits the reaction [Alcohols results in increased expression of RELA protein] (PMID 28803762)
- Vitamin E inhibits the reaction [Alcohols results in increased expression of RELA mRNA] (PMID 18814483)
- [Alcohols co-treated with Cocaine] results in increased activity of SLC6A3 protein (PMID 11165777)
- SLC6A3 protein affects the reaction [Alcohols results in increased uptake of Dopamine] (PMID 11165777)
- SLC6A3 protein affects the reaction [[Cocaine co-treated with Alcohols] results in increased uptake of Dopamine] (PMID 11165777)
- SPMD1 protein results in increased susceptibility to Alcohols (PMID 28000031)
- Apigenin inhibits the reaction [Alcohols results in increased expression of SREBF1 protein] (PMID 28803762)
- Glutathione inhibits the reaction [Alcohols results in increased expression of SREBF1 protein] (PMID 28803762)
- Apigenin inhibits the reaction [Alcohols results in increased expression of TNF protein] (PMID 28803762)
- Glutathione affects the reaction [Alcohols results in increased expression of TNF protein] (PMID 28803762)

Effects on cell and tissue processes:
- Alcohols affects cell division, in Neurons, Cell Line, Tumor (PMID 29778912)
- CPAP protein inhibits the reaction [Alcohols affects cell division], in Neurons, Cell Line, Tumor (PMID 29778912)
- Alcohols results in decreased cell population proliferation, in Neurons, Cell Line, Tumor (PMID 29778912)
- Alcohols results in increased cell population proliferation, in Thymus Gland, Natural Killer T-Cells (PMID 25499027)
- Alcohols results in increased cell population proliferation, in Liver, Natural Killer T-Cells (PMID 25499027)
- Alcohols promotes the reaction [SPMD1 protein results in increased conditioned place preference] (PMID 28000031)
- Alcohols results in increased conditioned place preference (PMID 28000031)
- SPMD1 protein affects the reaction [Alcohols results in increased conditioned place preference] (PMID 28000031)
- [EFCAB7 protein affects the susceptibility to Alcohols] which affects cranial skeletal system development, in Fetus, Skull (PMID 39366525)
- [EFCAB7 protein affects the susceptibility to Alcohols] which affects embryo development, in Fetus (PMID 39366525)
- Alcohols affects establishment of mitotic spindle orientation, in Neurons, Cell Line, Tumor (PMID 29778912)
- CPAP protein inhibits the reaction [Alcohols affects establishment of mitotic spindle orientation], in Neurons, Cell Line, Tumor (PMID 29778912)
- [EFCAB7 protein affects the susceptibility to Alcohols] which affects eye development, in Fetus, Eye (PMID 39366525)
- Alcohols results in decreased glutathione biosynthetic process, in Liver (PMID 28803762)
- Apigenin inhibits the reaction [Alcohols results in decreased glutathione biosynthetic process], in Liver (PMID 28803762)
- Glutathione inhibits the reaction [Alcohols results in decreased glutathione biosynthetic process], in Liver (PMID 28803762)
- [EFCAB7 protein affects the susceptibility to Alcohols] which affects head morphogenesis, in Skull (PMID 39366525)
- Alcohols promotes the reaction [Vorinostat results in increased histone acetyltransferase activity], in Embryonic Structures, Heart (PMID 24857828)
- Alcohols results in increased histone acetyltransferase activity, in Embryonic Structures, Heart (PMID 24857828)
- Curcumin inhibits the reaction [Alcohols results in increased histone acetyltransferase activity], in Embryonic Structures, Heart (PMID 24857828)
- Vorinostat promotes the reaction [Alcohols results in increased histone acetyltransferase activity], in Embryonic Structures, Heart (PMID 24857828)
- Alcohols promotes the reaction [Vorinostat results in increased histone H3-K14 acetylation], in Embryonic Structures, Heart (PMID 24857828)
- Alcohols results in increased histone H3-K14 acetylation, in Embryonic Structures, Heart (PMID 24857828)
- Curcumin inhibits the reaction [Alcohols results in increased histone H3-K14 acetylation], in Embryonic Structures, Heart (PMID 24857828)
- Vorinostat promotes the reaction [Alcohols results in increased histone H3-K14 acetylation], in Embryonic Structures, Heart (PMID 24857828)
- [Acrylamide co-treated with Alcohols] results in decreased Leydig cell proliferation, in Leydig Cells (PMID 25034941)
- Alcohols results in decreased Leydig cell proliferation, in Leydig Cells (PMID 25034941)
- Alcohols results in increased lipid catabolic process, in Liver (PMID 28803762)
- Apigenin inhibits the reaction [Alcohols results in increased lipid catabolic process], in Liver (PMID 28803762)
- Glutathione inhibits the reaction [Alcohols results in increased lipid catabolic process], in Liver (PMID 28803762)
- [Acrylamide co-treated with Alcohols] results in increased lipid oxidation, in Testis (PMID 25034941)
- [[Acrylamide co-treated with Alcohols] results in increased lipid oxidation] which results in increased abundance of Malondialdehyde, in Testis (PMID 25034941)
- Alcohols results in increased lipid oxidation, in Testis (PMID 25034941)
- [Alcohols results in increased lipid oxidation] which results in increased abundance of Malondialdehyde, in Testis (PMID 25034941)
- Alcohols results in increased membrane lipid catabolic process, in Cerebral Cortex (PMID 18814483)
- Vitamin E inhibits the reaction [Alcohols results in increased membrane lipid catabolic process], in Cerebral Cortex (PMID 18814483)
- Alcohols results in increased mitotic cell cycle, in Bone Marrow Cells (PMID 17718811)
- [Arsenic Trioxide co-treated with Alcohols co-treated with Arsenicum Album-200] results in increased mitotic cell cycle, in Bone Marrow Cells (PMID 17718811)
- [Arsenic Trioxide co-treated with Alcohols] results in increased mitotic cell cycle, in Bone Marrow Cells (PMID 17718811)
- Alcohols promotes the reaction [SPMD1 protein results in increased positive regulation of locomotion involved in locomotory behavior] (PMID 28000031)
- Alcohols results in increased response to oxidative stress, in Cerebral Cortex (PMID 18814483)
- Vitamin E inhibits the reaction [Alcohols results in increased response to oxidative stress], in Cerebral Cortex (PMID 18814483)
- [Acrylamide co-treated with Alcohols] results in decreased Sertoli cell proliferation, in Sertoli Cells (PMID 25034941)
- Alcohols results in decreased Sertoli cell proliferation, in Sertoli Cells (PMID 25034941)
- [[Acrylamide co-treated with Alcohols] affects spermatogenesis] which affects spermatocyte division, in Testis (PMID 25034941)
- [Alcohols affects spermatogenesis] which affects spermatocyte division, in Testis (PMID 25034941)
- [Acrylamide co-treated with Alcohols] affects spermatogenesis, in Seminiferous Tubules (PMID 25034941)
- [[Acrylamide co-treated with Alcohols] affects spermatogenesis] which affects spermatogonial cell division, in Testis (PMID 25034941)
- Alcohols affects spermatogenesis, in Seminiferous Tubules (PMID 25034941)
- Alcohols affects spermatogenesis, in Testis (PMID 25034941)
- [Alcohols affects spermatogenesis] which affects spermatogonial cell division, in Testis (PMID 25034941)
- [Acrylamide co-treated with Alcohols] results in increased superoxide dismutase activity, in Testis (PMID 25034941)
- Alcohols results in increased superoxide dismutase activity, in Testis (PMID 25034941)
